CTNND2: innate immunity interactions
Curated in InnateDB. Organism: Homo sapiens.

Phosphorylation of CTNND2 by AKT1 (phosphorylation reaction; AKT1 as enzyme, CTNND2 as enzyme target). protein kinase assay, epithelial cell, kidney cell line, PMID 17993462; in-gel kinase assay, epithelial cell, embryonic fibroblast cell line, PMID 17993462